Pathway figure: Linking morphogenesis with antifungal drug treatment and drug resistance in Candida
Paper: Linking Cellular Morphogenesis with Antifungal Treatment and Susceptibility in Candida Pathogens. Jehoshua Sharma, et al. J Fungi (Basel). 2019 Mar;5(1):17. PMC6463059, Figure 1
Automatic matches of the figure's words to Homo sapiens gene names (unchecked): MAPK10, MAPK1, MAPK8, MAPK11, MAPK9, MYRF, PRKACA, MAPK13, MAPK12, MAPK14, MAPK3, PRKACB, PRKACG, PRKAR1A, PRKAR2B, PRKAR2A, PRKAR1B

Caption: Linking morphogenesis with antifungal drug treatment and drug resistance in Candida. (a) antifungals and their impact on morphogenesis. Candida morphogenesis can be blocked with treatment with antifungal compounds, including azoles, echinocandins, and polyenes [,,,,]. This morphogenetic inhibition is seen even at sub-inhibitory concentrations of all three classes. (b) interactions between signalling pathways that govern morphogenesis and drug resistance. The protein kinase C (PKC)-MAPK pathway and the cAMP-PKA pathway are both involved in drug resistance and morphogenesis in Candida. Depicted are the downstream effects of PKC which regulates MAPK signalling to maintain cell wall integrity when exposed to drugs. Pkc1 has been found to regulate Cyr1 [], which is a part of the cAMP-PKA signalling pathway, which governs filamentous growth []. Pkc1 is implicated in regulation of both drug resistance [] and hyphal formation []. Signaling from the PKA pathway also plays a role in drug resistance via Cyr1 signaling [,], as well as morphogenesis []. Downstream transcriptional regulators of both MAPK and PKA pathways ultimately regulate morphogenesis and resistance to antifungals. Morphogenesis and filamentous growth also contribute to biofilm formation, which in turn enhances antifungal resistance. (c) transcriptional regulation of antifungal drug resistance and morphogenesis. Transcription factors such as Efg1 and Ndt80 have previously been linked to modulating expression of hyphal specific genes and promoting filamentation [,,,,]. Both of these transcriptional regulators are also involved in drug resistance, via regulation of genes involved in drug efflux and/or ergosterol biosynthesis [,,,,]; (d) coupling Candida morphogenesis and drug resistance through biofilm formation. Biofilms of polymorphic Candida species are typically composed of diverse cellular morphologies: hyphae, pseudohyphae and yeast []. Once established, these polymorphic biofilms secrete an extracellular matrix (ECM) that helps shield Candida from the external environment. Biofilms play a significant role in antifungal drug resistance by preventing antifungal penetration, sequestering antifungals, upregulating antifungal drug efflux, and metabolic regulation that limits antifungal activity [,,,]; (e) novel compounds for targeting Candida morphogenesis. New compounds are being discovered that can modulate filamentation in Candida species, and may serve as novel therapeutic strategies for treating fungal infections. Examples include drugs (i.e., filastatin), and compounds secreted by competing microbes (i.e., Bacillus safensis) that prevent filamentation, and drugs that enhances filamentation (i.e., diethylenetriaminepentaacetic acid (DTPA)).
